Variant: HAAO deficiency
KEGG variant 23498v1, Homo sapiens
Type: Loss of function
Gene: HAAO  3-hydroxyanthranilate 3,4-dioxygenase

Variations
  mutations; OmimVar: 604521

Networks
  Lysine degradation (nt06036)

Diseases
  Vertebral, cardiac, renal, and limb defects syndrome (H02087)

References
  Shi H et al. NAD Deficiency, Congenital Malformations, and Niacin Supplementation. N Engl J Med 377:544-552 (2017) doi:10.1056/NEJMoa1616361
